Pathway figure: Redox signaling-governed drug-tolerant persister cancer cell: a key spark of treatment failure
Paper: Redox signaling-governed drug-tolerant persister cancer cell: a key spark of treatment failure. Liwu Fu, et al. Signal Transduct Target Ther. 2022;7:89. PMC8931073, F1

Caption: A drug-tolerant persister (DTP) state enables multidrug resistant (MDR) cancer cell survival after the canonical MDR reversal treatment. a Variable levels of drug resistance in cancer cells are attributed to genetic heterogeneity, which induces the high expression of drug-resistant proteins, thus leading to MDR clone formation. However, nongenetic variations (epigenetics) in cancer cells can occur upon cancer therapy, representing the source of genetically resistant clones and resulting in several unusual changes including a highly flexible metabolic pathway, the slowdown of proliferation, stemness maintenance etc. These phenotypes hold extensive overlaps with embryos under stressful environments and are closely linked to the modulation of redox signaling. Indeed, cancer cells entering a DTP state can reset the redox signaling networks, therefore possessing an antioxidative defense mechanism against oxidative stress. b Zhang et al. present the detailed mechanisms for illuminating the role of redox balance in persisters. The figure was created by BioRender
